Reaction class: C1d-C5a:C1c-*:C1a+C6a+O1a-C1a+C6a+O5a
KEGG reaction class RC00286 (atom-type changes at the reaction centre, the different atoms and the matched atoms)

Substrate-product pairs
* Pyruvate / (2R,3S)-2,3-Dimethylmalate
* Pyruvate / (2S,3R)-3-Hydroxybutane-1,2,3-tricarboxylate

Reactions
* (2S,3R)-3-Hydroxybutane-1,2,3-tricarboxylate <=> Pyruvate + Succinate (R00409)
* (2R,3S)-2,3-Dimethylmalate <=> Propanoate + Pyruvate (R01355)

Pathways
* Nicotinate and nicotinamide metabolism (rn00760)
* Microbial metabolism in diverse environments (rn01120)

Orthologs
* isocitrate/methylisocitrate lyase [EC:4.1.3.1 4.1.3.30] (K01637)
* methylisocitrate lyase [EC:4.1.3.30] (K03417)
* 2,3-dimethylmalate lyase [EC:4.1.3.32] (K20454)
